Curated chemical-gene interactions, Comparative Toxicogenomics Database
Organism: Homo sapiens

The compound results in increased expression of mRNA:
- MT-ATP6, MT-CO3 (PMID 9886577)
- IGFBP1, PRL (PMID 32781018)
- SHBG (PMID 21793624)

The compound results in increased expression of protein:
- CCND1, MYC (PMID 23685341)
- SHBG (PMID 21793624)

The compound results in decreased expression of protein:
- ESR2, FOXO1 (PMID 23685341)

The compound affects the sulfation of protein:
- SULT1A3, SULT1E1 (PMID 11358677)

Interactions in context:
- COMT protein affects the metabolism of the compound (PMID 15377160)
- COMT protein results in increased methylation of the compound (PMID 11160877)
- CYP1A1 protein affects the chemical synthesis of the compound (PMID 15142886)
- [CYP1A1 protein results in increased oxidation of Estradiol] which results in increased chemical synthesis of the compound (PMID 32781018)
- Resveratrol inhibits the reaction [CYP1A1 protein affects the chemical synthesis of the compound] (PMID 15142886)
- Carbaryl inhibits the reaction [CYP1A2 protein results in increased chemical synthesis of the compound] (PMID 16790556)
- Chlorpyrifos inhibits the reaction [CYP1A2 protein results in increased chemical synthesis of the compound] (PMID 16790556)
- CYP1A2 protein results in increased chemical synthesis of the compound (PMID 16790556)
- Fonofos inhibits the reaction [CYP1A2 protein results in increased chemical synthesis of the compound] (PMID 16790556)
- naphthalene inhibits the reaction [CYP1A2 protein results in increased chemical synthesis of the compound] (PMID 16790556)
- CYP1B1 protein affects the metabolism of [the compound co-treated with Glutathione] (PMID 14679015)
- Chlorpyrifos inhibits the reaction [CYP3A4 protein results in increased chemical synthesis of the compound] (PMID 16790556)
- CYP3A4 protein results in increased chemical synthesis of the compound (PMID 16790556)
- decamethrin inhibits the reaction [CYP3A4 protein results in increased chemical synthesis of the compound] (PMID 16790556)
- Fonofos inhibits the reaction [CYP3A4 protein results in increased chemical synthesis of the compound] (PMID 16790556)
- Permethrin inhibits the reaction [CYP3A4 protein results in increased chemical synthesis of the compound] (PMID 16790556)
- the compound inhibits the reaction [16 alpha-iodoestradiol binds to ESR1 protein] (PMID 9048584)
- the compound promotes the reaction [[Medroxyprogesterone Acetate co-treated with Cyclic AMP] results in increased expression of IGFBP1 mRNA] (PMID 32781018)
- the compound promotes the reaction [[Medroxyprogesterone Acetate co-treated with Cyclic AMP] results in increased expression of PRL mRNA] (PMID 32781018)
- [the compound co-treated with 4-hydroxyestradiol] results in increased expression of PTGS2 mRNA (PMID 18480072)
- Acetylcysteine inhibits the reaction [[the compound co-treated with 4-hydroxyestradiol] results in increased expression of PTGS2 mRNA] (PMID 18480072)
- Acetylcysteine inhibits the reaction [Estradiol promotes the reaction [[the compound co-treated with 4-hydroxyestradiol] results in increased expression of PTGS2 mRNA]] (PMID 18480072)
- BAY 11-7085 inhibits the reaction [[the compound co-treated with 4-hydroxyestradiol] results in increased expression of PTGS2 mRNA] (PMID 18480072)
- BAY 11-7085 inhibits the reaction [Estradiol promotes the reaction [[the compound co-treated with 4-hydroxyestradiol] results in increased expression of PTGS2 mRNA]] (PMID 18480072)
- Estradiol promotes the reaction [[the compound co-treated with 4-hydroxyestradiol] results in increased expression of PTGS2 mRNA] (PMID 18480072)
- SULT1A1 gene polymorphism affects the sulfation of the compound (PMID 16517757)
- SULT1A1 protein results in increased sulfation of the compound (PMID 16517757)
- UGT1A1 protein results in increased glucuronidation of the compound (PMID 14871858, 15117964)
- UGT1A10 protein results in increased glucuronidation of the compound (PMID 15117964)
- UGT1A3 protein results in increased glucuronidation of the compound (PMID 15117964)
- UGT1A7 protein results in increased glucuronidation of the compound (PMID 15117964)
- UGT1A8 protein results in increased glucuronidation of the compound (PMID 15117964)

Effects on cell and tissue processes:
- [[Polystyrenes results in increased abundance of Microplastics] which affects metabolic process] which results in decreased abundance of the compound, in Liver, Epithelial Cells, Cell Line, Transformed (PMID 38065500)
- the compound affects negative regulation of intracellular estrogen receptor signaling pathway, in Prostate, Epithelial Cells, Cell Line (PMID 23685341)
- the compound affects positive regulation of cell population proliferation, in Prostate, Epithelial Cells, Cell Line (PMID 23685341)

Compound: 2-hydroxyestradiol (MeSH C001390)
